(CHRNA4)3:(CHRNB2)2 acetylcholine receptor signaling pathway gated by Acetylcholine, sodium transport. (Human)
GO-CAM causal activity model. Organism: Homo sapiens.

Activities:
1. acetylcholine-gated monoatomic cation-selective channel activity, enabled by acetylcholine-gated channel complex (made of CHRNA4, CHRNB2) [PMID 38454578]
   sodium(1+) (located in synaptic cleft) => sodium(1+) (located in presynapse) [PMID 38454578]
   occurs in: presynaptic membrane [PMID 38454578]
   part of: acetylcholine receptor signaling pathway (part of synaptic transmission, cholinergic) [PMID 38454578]
   small-molecule activator (+): acetylcholine (located in synaptic cleft)
Other statements:
- synaptic cleft

Gene products: CHRNA4, CHRNB2